One subsystem of OptFlux repository model iAK692, a genome-scale metabolic model of an organism that the file does not name: 2 reactions.

- L-glutamate [cytosol] <-> L-glutamate [extra_organism]. L-glutamate transport via diffusion (extracellular to periplasm), no gene assigned. Closed in the default model.
Boundary reactions, extra_organism, closed by default: L-glutamate.

Subsystem: L-Glutamate exchange